Steatohepatitis
Organism: Homo sapiens
Source: DisGeNet, disease

Members (71):
- ANGPTL4, APOB, ATF4, ATP7B, BIRC3, CAT, CEBPB, CNDP2, COL3A1, CXCL8, CYCS, CYP19A1, CYP1B1, CYP2E1, CYP7B1, DDIT3, DHRS7, F2, F2R, FGF21, FOXA1, GPD1L, GPT, GPX1, GPX4, HADHB, HAS3, HHEX, IFNA2, INS, LDLR, LEP, LEPR, MAT1A, MIR17HG, MTTP, MYC, NEIL1, NFE2L2, NR0B2, NR1D1, NR1H3, NR1H4, NR1I2, NREP, PLIN2, PNPLA3, POMC, PON1, PPARA
- PPARD, PSMA5, PTEN, PTMA, RIPK3, SERPINA6, SERPINE1, SIRT1, SIRT7, SLC13A5, SLC22A8, SLC2A2, SOD1, SOD2, SREBF1, STS, TF, TLR4, TNF, UCP2, XBP1